A biosynthetic gene cluster
Organism: uncultured bacterium (NCBI taxon 77133)
Biosynthetic class: other ('Alkaloid')
Locus: JX827455.1, positions 9991-36113. Evidence linking the locus to the compound: Heterologous expression
Annotation: completeness complete, quality questionable.

Genes, in cluster order
- borR (AGI62210.1; 958 aa, + strand): transcriptional regulatory protein. predicted role: regulatory
- borP (AGI62211.1; 421 aa, - strand): RebP-like cytochrome P450. predicted role: biosynthetic, additional; domains p450
- borD (AGI62212.1; 1096 aa, - strand): chromopyrrolic acid synthase. predicted role: biosynthetic; domains indsynth
- borO (AGI62213.1; 480 aa, - strand): tryptophan oxidase
- borT1 (AGI62214.1; 174 aa, + strand): putative ATP-binding ABC transporter
- borT2 (AGI62215.1; 258 aa, + strand): putative ATP-binding ABC transporter
- borF (AGI62216.1; 196 aa, - strand): flavin reductase. predicted role: biosynthetic, additional
- borH (AGI62217.1; 529 aa, - strand): tryptophan-6 halogenase. predicted role: biosynthetic, additional; domains Trp_halogenase
- borM1 (AGI62218.1; 248 aa, - strand): methyltransferase borM1. predicted role: biosynthetic, additional; domain order oMT
- borC (AGI62219.1; 538 aa, + strand): RebC-like monooxygenase. predicted role: biosynthetic, additional
- borX2 (AGI62220.1; 417 aa, + strand): AbeX2-like monooxygenase. predicted role: biosynthetic, additional
- borY1 (AGI62221.1; 153 aa, + strand): hypothetical protein
- borY2 (AGI62222.1; 104 aa, + strand): monooxygenase-like protein
- borT3 (AGI62223.1; 721 aa, - strand): putative drug exporter. predicted role: biosynthetic, additional
- borX3 (AGI62224.1; 411 aa, - strand): cytochrome P450. predicted role: biosynthetic, additional; domains p450
- borX1 (AGI62225.1; 555 aa, - strand): AbeX1-like monooxygenase. predicted role: biosynthetic, additional
- borM2 (AGI62226.1; 242 aa, + strand): methyltransferase. predicted role: biosynthetic, additional; domain order oMT
- borM3 (AGI62227.1; 520 aa, + strand): methyltransferase. predicted role: other

References: PMID 23302687

This cluster makes borregomycin A, borregomycin B, borregomycin C, borregomycin D (MIBiG BGC0001335).

Compounds
- borregomycin A: also called borregomycin; C23H17Cl2N3O6, 501.0494 Da; moieties Indole group; SMILES O=C1[C@]2(OC)N3C(C4=C([C@]2(OC)C(N1C)=O)C5=CC=C(Cl)C=C5N4)(O)C(C6=CC=C(Cl)C=C63)=O; bioactivity: cytotoxic
- borregomycin B: C23H17Cl2N3O4, 469.0596 Da; SMILES CN1C(=O)C2(C3=C(C4=C(C2(C1=O)OC)C5=C(N4)C=C(C=C5)Cl)NC6=C3C=CC(=C6)Cl)OC; bioactivity: cytotoxic; database ids pubchem:102196434
- borregomycin C: C22H15Cl2N3O4, 455.0440 Da; SMILES CN1C(=O)C2(C3=C(C4=C(C2(C1=O)OC)C5=C(N4)C=C(C=C5)Cl)NC6=C3C=CC(=C6)Cl)O; bioactivity: cytotoxic; database ids pubchem:102196435
- borregomycin D: C21H13Cl2N3O4, 441.0283 Da; SMILES CN1C(=O)C2(C3=C(C4=C(C2(C1=O)O)C5=C(N4)C=C(C=C5)Cl)NC6=C3C=CC(=C6)Cl)O; bioactivity: cytotoxic; database ids pubchem:102196436